Candidate Homo sapiens genes, from OCR of the figure and alias matching: TGFBR1, TGFB1, TGFB2, TGFB3, ZFYVE9, SAR1A, TGFBR2, SMURF1, SMURF2, EP300

Caption: The transforming growth factor-β (TGF-β)/Smad signaling pathway. TGF-β dimers bind to two TβRII receptors that induce the assembly of two TβRI and two TβRII receptors into a heterotetrameric complex in which TβRII phosphorylates and activates TβRI. Smad3 (S3) is then phosphorylated and activated by TβRI. Activated S3 dissociates from the Smad anchor for receptor activation protein (SARA) and recruits Smad4 (S4). This protein complex is translocated into the nucleus to regulate target gene expression in association with cofactors (Co-F) and/or p300. Smad7 (S7) recruits E3-ubiquitin ligases (Smurf1 and Smurf2) to activate TRβI, resulting in receptor degradation.
Paper: Transforming Growth Factor-β Signaling Plays a Pivotal Role in the Interplay Between Osteosarcoma Cells and Their Microenvironment. Franck Verrecchia, et al. Front Oncol. 2018;8:133. PMC5937053, F2
Pathway figure: Transforming growth factor beta/Smad signaling pathway
